Relations of Homo sapiens TMEM106C in Comparative Toxicogenomics Database, through Pathway Commons
Pathway Commons computed the links between genes from records about chemicals. Many just mean that two genes share a chemical or a treatment in the cited papers.

TMEM106C has its expression controlled by INS [PMID 28628672]; NOG [PMID 27188386].
TMEM106C has its state changed by AQP7 [PMID 11972053, 32406909]; AQP9 [PMID 11972053, 19341753, 32406909]; AS3MT [PMID 28537708, 32406909]; CTSL [PMID 23968587, 32406909]; GSTO1 [PMID 16930657, 32406909]; PNP [PMID 12928150, 19248796, 32406909]; SLCO1B1 [PMID 16479312, 32406909].
TMEM106C is affected by (-)-demecolcine [PMID 23649840]; 17beta-estradiol [PMID 19167446]; 2-methylcholine [PMID 21179406]; 3-isobutyl-1-methyl-7H-xanthine [PMID 28628672]; Arsenic [PMID 25304211]; Enterolactone [PMID 19167446]; Resveratrol [PMID 19167446, 23557933]; Vincristine [PMID 23649840]; acrolein [PMID 32699268]; alpha-pinene [PMID 32699268]; arsenite(3-) [PMID 32406909]; benzo[a]pyrene [PMID 27901495]; bisphenol A [PMID 25181051, 29275510, 30903817]; bisphenol F [PMID 28628672]; cisplatin [PMID 27594783]; cobalt dichloride [PMID 19320972, 24386269]; copper(II) sulfate [PMID 19549813]; coumestrol [PMID 19167446]; cyclosporin A [PMID 20106945, 25562108]; decabromodiphenyl ether [PMID 24834073]; dexamethasone [PMID 28628672]; dicrotophos [PMID 28302478]; dorsomorphin [PMID 27188386]; doxorubicin [PMID 29803840]; entinostat [PMID 26272509, 27188386].
TMEM106C is affected by folic acid [PMID 24657277]; gallic acid [PMID 34408198]; indometacin [PMID 28628672]; lead(0) [PMID 31636367]; methotrexate [PMID 24657277]; methyl methanesulfonate [PMID 23649840]; methylmercury chloride [PMID 28001369]; ozone [PMID 32699268]; paracetamol [PMID 22230336]; perfluorononanoic acid [PMID 32588087]; phenobarbital [PMID 19159669]; sodium arsenite [PMID 28595984, 34032870]; sunitinib [PMID 31533062]; tert-butyl hydroperoxide [PMID 15336504]; valproic acid [PMID 23179753, 25979313, 27188386, 29154799]; volatile organic compound [PMID 32699268].
TMEM106C is in a complex with G3BP1.